ZNF358
Organism: Homo sapiens
Identifier: Q9NW07
Protein name: Zinc finger protein 358

Regulation collected from pathway and interaction resources:
FOXP3 (Forkhead box protein P3) regulates transcription of ZNF358 [HTRIdb; PMID 20554955]

Intercellular roles and location: intracellular, transmembrane